Isopentenyl diphosphate biosynthesis via DXP pathway in Pelobacter propionicus (strain DSM 2379 / NBRC 103807 / OttBd1)

Class: Isoprenoid biosynthesis

Sub-pathway: isopentenyl diphosphate from 1-deoxy-D-xylulose 5-phosphate
Step 1 of 6: 1-deoxy-D-xylulose 5-phosphate reductoisomerase, gene dxr (Ppro_2050), UniProt A1AQN8, EC 1.1.1.267
  1-deoxy-D-xylulose 5-phosphate + NADPH + H(+) => 2-C-methyl-D-erythritol 4-phosphate + NADP(+) [RHEA:13717]
  Cofactors: Mg(2+), Mn(2+)
  Function: Catalyzes the NADPH-dependent rearrangement and reduction of 1-deoxy-D-xylulose-5-phosphate (DXP) to 2-C-methyl-D-erythritol 4-phosphate (MEP).
  Evidence for the pathway: by sequence model
Step 3 of 6: 4-diphosphocytidyl-2-C-methyl-D-erythritol kinase, gene ispE (Ppro_0738), UniProt A1ALZ9, EC 2.7.1.148
  4-CDP-2-C-methyl-D-erythritol + ATP = 4-CDP-2-C-methyl-D-erythritol 2-phosphate + ADP + H(+) [RHEA:18437]
  Function: Catalyzes the phosphorylation of the position 2 hydroxy group of 4-diphosphocytidyl-2C-methyl-D-erythritol.
  Evidence for the pathway: by sequence model
Step 4 of 6: 2-C-methyl-D-erythritol 2,4-cyclodiphosphate synthase, gene ispF (Ppro_0012), UniProt A1AJY3, EC 4.6.1.12
  4-CDP-2-C-methyl-D-erythritol 2-phosphate = 2-C-methyl-D-erythritol 2,4-cyclic diphosphate + CMP [RHEA:23864]
  Cofactors: a divalent metal cation
  Function: Involved in the biosynthesis of isopentenyl diphosphate (IPP) and dimethylallyl diphosphate (DMAPP), two major building blocks of isoprenoid compounds. Catalyzes the conversion of 4-diphosphocytidyl-2-C-methyl-D-erythritol 2-phosphate (CDP-ME2P) to 2-C-methyl-D-erythritol 2,4-cyclodiphosphate (ME-CPP) with a corresponding release of cytidine 5-monophosphate (CMP).
  Evidence for the pathway: by sequence model
Step 6 of 6: 4-hydroxy-3-methylbut-2-enyl diphosphate reductase, gene ispH (Ppro_1349), UniProt A1ANP9, EC 1.17.7.4
  isopentenyl diphosphate + 2 oxidized [2Fe-2S]-[ferredoxin] + H2O = (2E)-4-hydroxy-3-methylbut-2-enyl diphosphate + 2 reduced [2Fe-2S]-[ferredoxin] + 2 H(+) [RHEA:24488]
  dimethylallyl diphosphate + 2 oxidized [2Fe-2S]-[ferredoxin] + H2O = (2E)-4-hydroxy-3-methylbut-2-enyl diphosphate + 2 reduced [2Fe-2S]-[ferredoxin] + 2 H(+) [RHEA:24825]
  Cofactors: [4Fe-4S] cluster
  Function: Catalyzes the conversion of 1-hydroxy-2-methyl-2-(E)-butenyl 4-diphosphate (HMBPP) into a mixture of isopentenyl diphosphate (IPP) and dimethylallyl diphosphate (DMAPP). Acts in the terminal step of the DOXP/MEP pathway for isoprenoid precursor biosynthesis.
  Evidence for the pathway: by sequence model
